MNXR149382: tabersonine,[reduced NADPH---hemoprotein reductase]:oxygen oxidoreductase (16-hydroxylating)

Reaction: 16-hydroxytabersonine (MNXM1371328) + [Oxidized NADPH---hemoprotein reductase] (MNXM729103) + H2O (WATER) = [Reduced NADPH---hemoprotein reductase] (MNXM728239) + (-)-tabersonine (MNXM728250) + O2 (MNXM735438)
Not balanced or not checked.
EC numbers: 1.14.14.103 (tabersonine 16-hydroxylase)

The same reaction in each source database:
- KEGG R05855 (tabersonine,[reduced NADPH---hemoprotein reductase]:oxygen oxidoreductase (16-hydroxylating)): Tabersonine + [Reduced NADPH---hemoprotein reductase] + Oxygen <=> 16-Hydroxytabersonine + [Oxidized NADPH---hemoprotein reductase] + H2O
